Pyridoxine 5'-phosphate biosynthesis in Helicobacter pylori (strain ATCC 700392 / 26695) (Campylobacter pylori)

Class: Cofactor biosynthesis

Sub-pathway: pyridoxine 5'-phosphate from D-erythrose 4-phosphate
Step 4 of 5: 4-hydroxythreonine-4-phosphate dehydrogenase, gene pdxA (HP_1583), UniProt O26103, EC 1.1.1.262
  4-(phosphooxy)-L-threonine + NAD(+) = 3-amino-2-oxopropyl phosphate + CO2 + NADH [RHEA:32275]
  Cofactors: Zn(2+), Mg(2+), Co(2+)
  Location: Cytoplasm
  Function: Catalyzes the NAD(P)-dependent oxidation of 4-(phosphooxy)-L-threonine (HTP) into 2-amino-3-oxo-4-(phosphooxy)butyric acid which spontaneously decarboxylates to form 3-amino-2-oxopropyl phosphate (AHAP).
  Evidence for the pathway: by sequence model
Step 5 of 5: Pyridoxine 5'-phosphate synthase, gene pdxJ (HP_1582), UniProt O26102, EC 2.6.99.2
  3-amino-2-oxopropyl phosphate + 1-deoxy-D-xylulose 5-phosphate = pyridoxine 5'-phosphate + phosphate + 2 H2O + H(+) [RHEA:15265]
  Location: Cytoplasm
  Function: Catalyzes the complicated ring closure reaction between the two acyclic compounds 1-deoxy-D-xylulose-5-phosphate (DXP) and 3-amino-2-oxopropyl phosphate (1-amino-acetone-3-phosphate or AAP) to form pyridoxine 5'-phosphate (PNP) and inorganic phosphate.
  Evidence for the pathway: by sequence model
